Tuberculosis - Homo sapiens (human)
KEGG pathway hsa05152
Organism: Homo sapiens (human) (Eukaryotes > Animals > Mammals > Primates)
Class: Human Diseases > Infectious disease: bacterial

Tuberculosis, or TB, is an infectious disease caused by Mycobacterium tuberculosis. One third of the world's population is thought to be infected with TB. About 90% of those infected result in latent infections, and about 10% of latent infections develop active diseases when their immune system is impaired due to the age, other diseases such as AIDS or exposure to immunosuppressive drugs. TB is transmitted through the air and primarily attacks the lungs, then it can spread by the circulatory system to other parts of body. Once TB bacilli have entered the host by the respiratory route and infected macrophages in the lungs, they interfere with phagosomal maturation, antigen presentation, apoptosis and host immune system to establish persistent or latent infection.

Interactions and regulation:
- Key: -> activation, -| inhibition, => induced expression, =| repressed expression, --- binding, -+- dissociation, ..> indirect effect, -/- lost interaction, ... state change.
- TNF -> TNFRSF1A
- TNFRSF1A -> FADD
- the complex of TRADD + FADD -> CASP8
- CASP8 -> CASP10; BID; CASP3
- BID -> BAX (indirect effect)
- BAX -> the complex of CYCS + APAF1 + CASP9 (indirect effect)
- the complex of CYCS + APAF1 + CASP9 -> CASP3
- IFNG -> IFNGR1
- IFNGR2 -> JAK1/JAK2
- JAK1/JAK2 -> STAT1 (phosphorylation)
- STAT1 => CIITA; NOS2
- CIITA -> RFX5/RFXAP/RFXANK; NFYA/NFYB/NFYC; CREB1
- CREB1 => HLA-DMA group (HLA-DMA, HLA-DMB, HLA-DOA, HLA-DOB, HLA-DPA1, HLA-DPB1, HLA-DQA1, HLA-DQA2, HLA-DQB1, HLA-DRA, HLA-DRB1, HLA-DRB3, HLA-DRB4, HLA-DRB5); CD74
- NFYA/NFYB/NFYC => HLA-DMA group; CD74
- RFX5/RFXAP/RFXANK => HLA-DMA group; CD74
- Calcium cation -> CASP9; CAMK2A group (CAMK2A, CAMK2B, CAMK2D, CAMK2G) (indirect effect)
- CAMK2A group -> STAT1 (phosphorylation)
- AKT3/AKT1/AKT2 -| BAD (phosphorylation)
- BAD -+- BCL2
- BCL2 -| the complex of CYCS + APAF1 + CASP9 (indirect effect)
- CYCS -> CASP3
- Mycobacterial trehalose dimycolate/Trehalose-6,6'-dibehenate -> CLEC4E
- IL10 -> the complex of IL10RA + IL10RB
- the complex of IL10RA + IL10RB -| CTSS
- CTSS -> RFX5/RFXAP/RFXANK; NFYA/NFYB/NFYC (indirect effect)
- CTSS -> CREB1
- the complex of CLEC4E + FCER1G -> SYK
- SYK -> CARD9
- the complex of CLEC7A + SRC -> SYK
- the complex of CARD9 + MALT1 + BCL10 -> NFKB1/RELA (indirect effect)
- NFKB1/RELA => CEBPB/CEBPG; NOS2; TNF; IL6; IL12A/IL12B; IL18; IL23A; IL1A/IL1B
- CEBPB/CEBPG -| CIITA
- Lipoarabinomannan -> the complex of TLR2 + TLR6/TLR1
- the complex of TLR2 + TLR6/TLR1 -> MYD88
- Triacylated phosphatidyl-myo-inositol dimannoside/Tetraacylated phosphatidyl-myo-inositol dimannoside/Triacylated phosphatidyl-myo-inositol hexamannoside -> the complex of TLR2 + TLR6/TLR1
- Lipomannan -> the complex of TLR2 + TLR6/TLR1
- CD14 -> TLR2
- the complex of MYD88 + TIRAP -> IRAK4; FADD
- the complex of MYD88 + TIRAP -> CYP27B1; VDR (indirect effect)
- IRAK4 -> IRAK1/IRAK2
- IRAK1/IRAK2 -> TRAF6
- TRAF6 -> NFKB1/RELA; MAPK14 group (MAPK14, MAPK11, MAPK13, MAPK12); MAPK1/MAPK3; MAPK8/MAPK9/MAPK10 (indirect effect)
- MAPK14 group => NOS2; TNF; IL6; IL12A/IL12B; IL18; IL23A; IL1A/IL1B (indirect effect)
- MAPK8/MAPK9/MAPK10 => NOS2; TNF; IL6; IL12A/IL12B; IL18; IL23A; IL1A/IL1B (indirect effect)
- MAPK1/MAPK3 => NOS2; TNF; IL6; IL12A/IL12B; IL18; IL23A; IL1A/IL1B (indirect effect)
- VDR -> CAMP (indirect effect)
- NOD2 -> RIPK2
- RIPK2 -> NFKB1/RELA; MAPK14 group; MAPK1/MAPK3; MAPK8/MAPK9/MAPK10 (indirect effect)
- HSPA9 -> the complex of TLR2 + TLR6/TLR1; TLR4
- TLR4 -> MYD88
- HSPD1 -> TLR4
- Lipopolysaccharide -> TLR4
- Mannose-capped lipoarabinomannan -| the complex of TLR2 + TLR6/TLR1
- CD14 -> TLR4
- RHOA -> RAF1 (phosphorylation)
- RAF1 -> NFKB1/RELA (phosphorylation)
- TLR9 -> MYD88
- MYD88 => IFNA1 group (IFNA1, IFNA2, IFNA4, IFNA5, IFNA6, IFNA7, IFNA8, IFNA10, IFNA13, IFNA14, IFNA16, IFNA17, IFNA21); IFNB1 (indirect effect)
- Triacylated phosphatidyl-myo-inositol hexamannoside/Tetraacylated phosphatidyl-myo-inositol hexamannoside -> CLEC4M/CD209
- CLEC4M/CD209 --- the complex of ARHGEF12 + RHOA; the complex of LSP1 + KSR1 + PLK3
- CLEC4M/CD209 -> IL10; TGFB1/TGFB2/TGFB3 (indirect effect)
- the complex of LSP1 + KSR1 + PLK3 --- RAF1
- Lipomannan -> CLEC4M/CD209
- Mannose-capped lipoarabinomannan -> CLEC4M/CD209
- C3 -> CR1/CR1L
- Calcitriol -> VDR
- Triacylated phosphatidyl-myo-inositol dimannoside/Tetraacylated phosphatidyl-myo-inositol dimannoside/Triacylated phosphatidyl-myo-inositol hexamannoside -> the complex of ITGB2 + ITGAM
- C3 -> the complex of ITGAX + ITGB2; the complex of ITGB2 + ITGAM
- 1-Phosphatidyl-D-myo-inositol -> PIK3C3
- the complex of RAB5A/RAB5B/RAB5C + PIK3C3 -> 1-Phosphatidyl-1D-myo-inositol 3-phosphate
- 1-Phosphatidyl-1D-myo-inositol 3-phosphate -> EEA1 (indirect effect)
- the complex of EEA1 + RAB5A/RAB5B/RAB5C -> RAB7A (indirect effect)
- RAB7A -> CTSD; TCIRG1 group (TCIRG1, ATP6V0A2, ATP6V0D2, ATP6V0A4, ATP6V1H, ATP6V0C, ATP6V0B, ATP6V0A1, ATP6AP1, ATP6V0D1); LAMP1/LAMP2 (indirect effect)
- Triacylated phosphatidyl-myo-inositol pentamannoside/Tetraacylated phosphatidyl-myo-inositol pentamannoside/Triacylated phosphatidyl-myo-inositol hexamannoside -> PLA2R1/MRC1/MRC2
- PLA2R1/MRC1/MRC2 -> IL10; TGFB1/TGFB2/TGFB3 (indirect effect)
- Mannose-capped lipoarabinomannan -| SPHK2/SPHK1 (indirect effect)
- Mannose-capped lipoarabinomannan -> PLA2R1/MRC1/MRC2
- Mannose-capped lipoarabinomannan -| the complex of ITGB2 + ITGAM; the complex of ITGAX + ITGB2
- SPHK2/SPHK1 -> Sphingosine 1-phosphate
- IGH -> FCGR1A group (FCGR1A, FCGR2A, FCGR2B, FCGR3A, FCGR3B, FCGR2C)
- Calcium cation -> CALML6 group (CALML6, CALML5, CALM1, CALM2, CALM3, CALML3, CALML4)
- CALML6 group -> CAMK2A group; PPP3CA group (PPP3CA, PPP3CB, PPP3CC, PPP3R1, PPP3R2)
- CAMK2A group -> PIK3C3

Genes:
- AKT3 (10000): AKT serine/threonine kinase 3 [K04456; EC 2.7.11.1]
- IGH (102723407): immunoglobulin heavy variable 4-38-2-like [K06856]
- TCIRG1 (10312): T cell immune regulator 1, ATPase H+ transporting V0 subunit a3 [K02154]
- CLEC4M (10332): C-type lectin domain family 4 member M [K06563]
- TLR6 (10333): toll like receptor 6 [K10169]
- CEBPB (1051): CCAAT enhancer binding protein beta [K10048]
- CEBPG (1054): CCAAT enhancer binding protein gamma [K10049]
- MALT1 (10892): MALT1 paracaspase [K07369; EC 3.4.22.-]
- CORO1A (11151): coronin 1A [K13882]
- TIRAP (114609): TIR domain containing adaptor protein [K05403]
- PLK3 (1263): polo like kinase 3 [K08862; EC 2.7.11.21]
- CR1 (1378): complement C3b/C4b receptor 1 (Knops blood group) [K04011]
- CR1L (1379): complement C3b/C4b receptor 1 like [K04011]
- CREB1 (1385): cAMP responsive element binding protein 1 [K05870]
- CREBBP (1387): CREB binding lysine acetyltransferase [K04498; EC 2.3.1.48]
- MAPK14 (1432): mitogen-activated protein kinase 14 [K04441; EC 2.7.11.24]
- CTSD (1509): cathepsin D [K01379; EC 3.4.23.5]
- CTSS (1520): cathepsin S [K01368; EC 3.4.22.27]
- CYP27B1 (1594): cytochrome P450 family 27 subfamily B member 1 [K07438; EC 1.14.15.18]
- CALML6 (163688): calmodulin like 6 [K02183]
- EP300 (2033): EP300 lysine acetyltransferase [K04498; EC 2.3.1.48]
- AKT1 (207): AKT serine/threonine kinase 1 [K04456; EC 2.7.11.1]
- AKT2 (208): AKT serine/threonine kinase 2 [K04456; EC 2.7.11.1]
- FCER1G (2207): Fc epsilon receptor Ig [K07983]
- FCGR1A (2209): Fc gamma receptor Ia [K06498]
- FCGR2A (2212): Fc gamma receptor IIa [K06472]
- FCGR2B (2213): Fc gamma receptor IIb [K12560]
- FCGR3A (2214): Fc gamma receptor IIIa [K06463]
- FCGR3B (2215): Fc gamma receptor IIIb [K06463]
- PLA2R1 (22925): phospholipase A2 receptor 1 [K06560]
- ARHGEF12 (23365): Rho guanine nucleotide exchange factor 12 [K07532]
- ATP6V0A2 (23545): ATPase H+ transporting V0 subunit a2 [K02154]
- ATP6V0D2 (245972): ATPase H+ transporting V0 subunit d2 [K02146]
- CLEC4E (26253): C-type lectin domain family 4 member E [K10059]
- CD209 (30835): CD209 molecule [K06563]
- HLA-DMA (3108): major histocompatibility complex, class II, DM alpha [K06752]
- HLA-DMB (3109): major histocompatibility complex, class II, DM beta [K06752]
- HLA-DOA (3111): major histocompatibility complex, class II, DO alpha [K06752]
- HLA-DOB (3112): major histocompatibility complex, class II, DO beta [K06752]
- HLA-DPA1 (3113): major histocompatibility complex, class II, DP alpha 1 [K06752]
- HLA-DPB1 (3115): major histocompatibility complex, class II, DP beta 1 [K06752]
- HLA-DQA1 (3117): major histocompatibility complex, class II, DQ alpha 1 [K06752]
- HLA-DQA2 (3118): major histocompatibility complex, class II, DQ alpha 2 [K06752]
- HLA-DQB1 (3119): major histocompatibility complex, class II, DQ beta 1 [K06752]
- HLA-DQB2 (3120): major histocompatibility complex, class II, DQ beta 2 [K06752]
- HLA-DRA (3122): major histocompatibility complex, class II, DR alpha [K06752]
- HLA-DRB1 (3123): major histocompatibility complex, class II, DR beta 1 [K06752]
- HLA-DRB3 (3125): major histocompatibility complex, class II, DR beta 3 [K06752]
- HLA-DRB4 (3126): major histocompatibility complex, class II, DR beta 4 [K06752]
- HLA-DRB5 (3127): major histocompatibility complex, class II, DR beta 5 [K06752]
- APAF1 (317): apoptotic peptidase activating factor 1 [K02084]
- HSPA9 (3313): heat shock protein family A (Hsp70) member 9 [K04043]
- HSPD1 (3329): heat shock protein family D (Hsp60) member 1 [K04077; EC 5.6.1.7]
- IFNA1 (3439): interferon alpha 1 [K05414]
- IFNA2 (3440): interferon alpha 2 [K05414]
- IFNA4 (3441): interferon alpha 4 [K05414]
- IFNA5 (3442): interferon alpha 5 [K05414]
- IFNA6 (3443): interferon alpha 6 [K05414]
- IFNA7 (3444): interferon alpha 7 [K05414]
- IFNA8 (3445): interferon alpha 8 [K05414]
- IFNA10 (3446): interferon alpha 10 [K05414]
- IFNA13 (3447): interferon alpha 13 [K05414]
- IFNA14 (3448): interferon alpha 14 [K05414]
- IFNA16 (3449): interferon alpha 16 [K05414]
- IFNA17 (3451): interferon alpha 17 [K05414]
- IFNA21 (3452): interferon alpha 21 [K05414]
- IFNB1 (3456): interferon beta 1 [K05415]
- IFNG (3458): interferon gamma [K04687]
- IFNGR1 (3459): interferon gamma receptor 1 [K05132]
- IFNGR2 (3460): interferon gamma receptor 2 [K05133]
- IL1A (3552): interleukin 1 alpha [K04383]
- IL1B (3553): interleukin 1 beta [K04519]
- IL6 (3569): interleukin 6 [K05405]
- IL10 (3586): interleukin 10 [K05443]
- IL10RA (3587): interleukin 10 receptor subunit alpha [K05134]
- IL10RB (3588): interleukin 10 receptor subunit beta [K05135]
- IL12A (3592): interleukin 12A [K05406]
- IL12B (3593): interleukin 12B [K05425]
- IL18 (3606): interleukin 18 [K05482]
- IRAK1 (3654): interleukin 1 receptor associated kinase 1 [K04730; EC 2.7.11.1]
- IRAK2 (3656): interleukin 1 receptor associated kinase 2 [K04731; EC 2.7.11.1]
- ITGAM (3684): integrin subunit alpha M [K06461]
- ITGAX (3687): integrin subunit alpha X [K06462]
- ITGB2 (3689): integrin subunit beta 2 [K06464]
- JAK1 (3716): Janus kinase 1 [K11217; EC 2.7.10.2]
- JAK2 (3717): Janus kinase 2 [K04447; EC 2.7.10.2]
- RHOA (387): ras homolog family member A [K04513]
- LAMP1 (3916): lysosomal associated membrane protein 1 [K06528]
- LAMP2 (3920): lysosomal associated membrane protein 2 [K06528]
- LBP (3929): lipopolysaccharide binding protein [K05399]
- LSP1 (4046): lymphocyte specific protein 1 [K14957]
- CIITA (4261): class II major histocompatibility complex transactivator [K08060; EC 2.7.11.1]
- MRC1 (4360): mannose receptor C-type 1 [K06560]
- MYD88 (4615): MYD88 innate immune signal transduction adaptor [K04729]
- NFKB1 (4790): nuclear factor kappa B subunit 1 [K02580]
- NFYA (4800): nuclear transcription factor Y subunit alpha [K08064]
- NFYB (4801): nuclear transcription factor Y subunit beta [K08065]
- NFYC (4802): nuclear transcription factor Y subunit gamma [K08066]
- NOS2 (4843): nitric oxide synthase 2 [K13241; EC 1.14.13.39]
- ATP6V0A4 (50617): ATPase H+ transporting V0 subunit a4 [K02154]
- IRAK4 (51135): interleukin 1 receptor associated kinase 4 [K04733; EC 2.7.11.1]
- IL23A (51561): interleukin 23 subunit alpha [K05426]
- ATP6V1H (51606): ATPase H+ transporting V1 subunit H [K02144]
- CALML5 (51806): calmodulin like 5 [K02183]
- ATP6V0C (527): ATPase H+ transporting V0 subunit c [K02155]
- PIK3C3 (5289): phosphatidylinositol 3-kinase catalytic subunit type 3 [K00914; EC 2.7.1.137]
- ATP6V0B (533): ATPase H+ transporting V0 subunit b [K03661]
- ATP6V0A1 (535): ATPase H+ transporting V0 subunit a1 [K02154]
- ATP6AP1 (537): ATPase H+ transporting accessory protein 1 [K03662]
- TLR9 (54106): toll like receptor 9 [K10161]
- CYCS (54205): cytochrome c, somatic [K08738]
- PPP3CA (5530): protein phosphatase 3 catalytic subunit alpha [K04348; EC 3.1.3.16]
- PPP3CB (5532): protein phosphatase 3 catalytic subunit beta [K04348; EC 3.1.3.16]
- PPP3CC (5533): protein phosphatase 3 catalytic subunit gamma [K04348; EC 3.1.3.16]
- PPP3R1 (5534): protein phosphatase 3 regulatory subunit B, alpha [K06268]
- PPP3R2 (5535): protein phosphatase 3 regulatory subunit B, beta [K06268]
- MAPK1 (5594): mitogen-activated protein kinase 1 [K04371; EC 2.7.11.24]
- MAPK3 (5595): mitogen-activated protein kinase 3 [K04371; EC 2.7.11.24]
- MAPK8 (5599): mitogen-activated protein kinase 8 [K04440; EC 2.7.11.24]
- MAPK11 (5600): mitogen-activated protein kinase 11 [K04441; EC 2.7.11.24]
- MAPK9 (5601): mitogen-activated protein kinase 9 [K04440; EC 2.7.11.24]
- MAPK10 (5602): mitogen-activated protein kinase 10 [K04440; EC 2.7.11.24]
- MAPK13 (5603): mitogen-activated protein kinase 13 [K04441; EC 2.7.11.24]
- SPHK2 (56848): sphingosine kinase 2 [K04718; EC 2.7.1.91]
- BAD (572): BCL2 associated agonist of cell death [K02158]
- BAX (581): BCL2 associated X, apoptosis regulator [K02159]
- RAB5A (5868): RAB5A, member RAS oncogene family [K07887]
- RAB5B (5869): RAB5B, member RAS oncogene family [K07888]
- RAB5C (5878): RAB5C, member RAS oncogene family [K07889]
- RAF1 (5894): Raf-1 proto-oncogene, serine/threonine kinase [K04366; EC 2.7.11.1]
- BCL2 (596): BCL2 apoptosis regulator [K02161]
- RELA (5970): RELA proto-oncogene, NF-kB subunit [K04735]
- RFX5 (5993): regulatory factor X5 [K08061]
- RFXAP (5994): regulatory factor X associated protein [K08063]
- MAPK12 (6300): mitogen-activated protein kinase 12 [K04441; EC 2.7.11.24]
- BID (637): BH3 interacting domain death agonist [K04726]
- NOD2 (64127): nucleotide binding oligomerization domain containing 2 [K10165]
- CARD9 (64170): caspase recruitment domain family member 9 [K12794]
- CLEC7A (64581): C-type lectin domain containing 7A [K10074]
- SRC (6714): SRC proto-oncogene, non-receptor tyrosine kinase [K05704; EC 2.7.10.2]
- STAT1 (6772): signal transducer and activator of transcription 1 [K11220]
- SYK (6850): spleen associated tyrosine kinase [K05855; EC 2.7.10.2]
- TGFB1 (7040): transforming growth factor beta 1 [K13375]
- TGFB2 (7042): transforming growth factor beta 2 [K13376]
- TGFB3 (7043): transforming growth factor beta 3 [K13377]
- TLR1 (7096): toll like receptor 1 [K05398]
- TLR2 (7097): toll like receptor 2 [K10159]
- TLR4 (7099): toll like receptor 4 [K10160]
- TNF (7124): tumor necrosis factor [K03156]
- TNFRSF1A (7132): TNF receptor superfamily member 1A [K03158]
- C3 (718): complement C3 [K03990]
- TRAF6 (7189): TNF receptor associated factor 6 [K03175; EC 2.3.2.27]
- VDR (7421): vitamin D receptor [K08539]
- RAB7A (7879): RAB7A, member RAS oncogene family [K07897; EC 3.6.5.2]
- CALM1 (801): calmodulin 1 [K02183]
- CALM2 (805): calmodulin 2 [K02183]
- CALM3 (808): calmodulin 3 [K02183]
- CALML3 (810): calmodulin like 3 [K02183]
- CAMK2A (815): calcium/calmodulin dependent protein kinase II alpha [K04515; EC 2.7.11.17]
- CAMK2B (816): calcium/calmodulin dependent protein kinase II beta [K04515; EC 2.7.11.17]
- CAMK2D (817): calcium/calmodulin dependent protein kinase II delta [K04515; EC 2.7.11.17]
- CAMK2G (818): calcium/calmodulin dependent protein kinase II gamma [K04515; EC 2.7.11.17]
- CAMP (820): cathelicidin antimicrobial peptide [K13916]
- CASP3 (836): caspase 3 [K02187; EC 3.4.22.56]
- CASP8 (841): caspase 8 [K04398; EC 3.4.22.61]
- EEA1 (8411): early endosome antigen 1 [K12478]
- CASP9 (842): caspase 9 [K04399; EC 3.4.22.62]
- CASP10 (843): caspase 10 [K04400; EC 3.4.22.63]
- RFXANK (8625): regulatory factor X associated ankyrin containing protein [K08062]
- TRADD (8717): TNFRSF1A associated via death domain [K03171]
- RIPK2 (8767): receptor interacting serine/threonine kinase 2 [K08846; EC 2.7.11.1]
- FADD (8772): Fas associated via death domain [K02373]
- KSR1 (8844): kinase suppressor of ras 1 [K14958]
- SPHK1 (8877): sphingosine kinase 1 [K04718; EC 2.7.1.91]
- BCL10 (8915): BCL10 immune signaling adaptor [K07368]
- FCGR2C (9103): Fc gamma receptor IIc (gene/pseudogene) [K16824]
- ATP6V0D1 (9114): ATPase H+ transporting V0 subunit d1 [K02146]
- CALML4 (91860): calmodulin like 4 [K02183]
- CD14 (929): CD14 molecule [K04391]
- CD74 (972): CD74 molecule [K06505]
- MRC2 (9902): mannose receptor C-type 2 [K06560]

Compounds on the reference map, across all species:
Calcium cation; Lipopolysaccharide; 1-Phosphatidyl-D-myo-inositol; Calcidiol; Calcitriol; 1-Phosphatidyl-1D-myo-inositol 3-phosphate; Sphingosine 1-phosphate; Trehalose-6,6'-dibehenate; Mycobacterial trehalose dimycolate; Lipomannan; Triacylated phosphatidyl-myo-inositol pentamannoside; Triacylated phosphatidyl-myo-inositol hexamannoside; Triacylated phosphatidyl-myo-inositol dimannoside; Tetraacylated phosphatidyl-myo-inositol dimannoside; Tetraacylated phosphatidyl-myo-inositol hexamannoside; Tetraacylated phosphatidyl-myo-inositol pentamannoside; Lipoarabinomannan; Mannose-capped lipoarabinomannan

Diseases:
- Tuberculosis (H00342)

Related pathways:
- MAPK signaling pathway; Apoptosis; Antigen processing and presentation; Toll-like receptor signaling pathway; NOD-like receptor signaling pathway; JAK-STAT signaling pathway

References:
- Saiga H et al. Innate immune effectors in mycobacterial infection. Clin Dev Immunol 2011:347594 (2011) doi:10.1155/2011/347594
- Dheda K et al. The immunology of tuberculosis: from bench to bedside. Respirology 15:433-50 (2010) doi:10.1111/j.1440-1843.2010.01739.x
- van Crevel R et al. Innate immunity to Mycobacterium tuberculosis. Clin Microbiol Rev 15:294-309 (2002) doi:10.1128/CMR.15.2.294-309.2002
- Torrelles JB et al. Role of C-type lectins in mycobacterial infections. Curr Drug Targets 9:102-12 (2008) doi:10.2174/138945008783502467
- Jo EK et al. Intracellular signalling cascades regulating innate immune responses to Mycobacteria: branching out from Toll-like receptors. Cell Microbiol 9:1087-98 (2007) doi:10.1111/j.1462-5822.2007.00914.x
- Marakalala MJ et al. The role of Syk/CARD9-coupled C-type lectin receptors in immunity to Mycobacterium tuberculosis infections. Clin Dev Immunol 2010:567571 (2010) doi:10.1155/2010/567571
- Koul A et al. Interplay between mycobacteria and host signalling pathways. Nat Rev Microbiol 2:189-202 (2004) doi:10.1038/nrmicro840
- Torrelles JB and Schlesinger LS. Diversity in Mycobacterium tuberculosis mannosylated cell wall determinants impacts adaptation to the host. Tuberculosis (Edinb) 90:84-93 (2010) doi:10.1016/j.tube.2010.02.003
- Briken V et al. Mycobacterial lipoarabinomannan and related lipoglycans: from biogenesis to modulation of the immune response. Mol Microbiol 53:391-403 (2004) doi:10.1111/j.1365-2958.2004.04183.x
- Baena A and Porcelli SA. Evasion and subversion of antigen presentation by Mycobacterium tuberculosis. Tissue Antigens 74:189-204 (2009) doi:10.1111/j.1399-0039.2009.01301.x
- Flannagan RS et al. Antimicrobial mechanisms of phagocytes and bacterial evasion strategies. Nat Rev Microbiol 7:355-66 (2009) doi:10.1038/nrmicro2128
- Pieters J. Mycobacterium tuberculosis and the macrophage: maintaining a balance. Cell Host Microbe 3:399-407 (2008) doi:10.1016/j.chom.2008.05.006
- Scherr N et al. Interference of Mycobacterium tuberculosis with macrophage responses. Indian J Exp Biol 47:401-6 (2009)
- Reith W et al. Regulation of MHC class II gene expression by the class II transactivator. Nat Rev Immunol 5:793-806 (2005) doi:10.1038/nri1708
- Rothfuchs AG et al. Dectin-1 interaction with Mycobacterium tuberculosis leads to enhanced IL-12p40 production by splenic dendritic cells. J Immunol 179:3463-71 (2007) doi:10.4049/jimmunol.179.6.3463
- Master SS et al. Mycobacterium tuberculosis prevents inflammasome activation. Cell Host Microbe 3:224-32 (2008) doi:10.1016/j.chom.2008.03.003
- Shtrichman R and Samuel CE. The role of gamma interferon in antimicrobial immunity. Curr Opin Microbiol 4:251-9 (2001) doi:10.1016/S1369-5274(00)00199-5
